Alkbh7 (MGI:MGI:1913650)
Organism: Mus musculus
Type: Gene Ontology causal activity model

Annotated activities:
- Alkbh7 has not 2-oxoglutarate-dependent dioxygenase activity [direct assay: PMID 16174769]
Other statements:
- Alkbh7 (located in mitochondrion) [high throughput direct assay: PMID 18614015]